diallyl disulfide
Homo sapiens, Comparative Toxicogenomics Database, MeSH C028009

Diallyl disulfide results in decreased expression of protein:
- CDH1, CLDN2, CLDN3, CLDN4, CLDN5, SNAI1 (PMID 20600798)
- ARHGDIB, CD33, LIMK1, PAK1, RAC1 (PMID 36793247)
- GRB2, MAPK1, MAPK3, MMP2, MMP7 (PMID 21695758)
- BIRC3, BIRC5, CAST, XIAP (PMID 17647244)
- MMP9, PARK7, VIM (PMID 38642008)
- CCNB1, CDK1 (PMID 16691315)
- BCL2 (PMID 14522920)

Diallyl disulfide results in increased expression of mRNA:
- GCLC, GCLM, HMOX1, NCF2, SLC6A6, SQSTM1 (PMID 34887701)
- ABCB1, ABCC1, ABCC3, ABCC4, ABCC6 (PMID 22397993)
- CTNNB1, TIMP1, TIMP2 (PMID 20600798)
- CYP2B1, CYP2B2 (PMID 17353348)
- BAX (PMID 17647244)
- CASP3 (PMID 38642008)

Diallyl disulfide results in decreased expression of mRNA:
- CDH1, CLDN2, CLDN3, CLDN4, CLDN5, MMP2, MMP9, SNAI1 (PMID 20600798)
- ABCC1, ABCC4, ABCC6 (PMID 22397993)
- ABCB1, XIAP (PMID 38642008)
- BCL2, CAST (PMID 17647244)
- ARHGDIB (PMID 36793247)

Diallyl disulfide results in increased expression of protein:
- CASP3, CDH1, PTEN, TIMP3 (PMID 38642008)
- GDF15, TP53 (PMID 11925476)
- ATF3 (PMID 15897233)
- BAX (PMID 17647244)
- CCNB1 (PMID 19202565)
- CTNNB1 (PMID 20600798)
- ITGAM (PMID 36793247)
- KIT (PMID 23663050)
- NOS3 (PMID 20229525)

Diallyl disulfide results in increased phosphorylation of protein:
- AKT1, GSK3B, NFKBIA (PMID 23663050)
- JUN, MAPK8 (PMID 14522920)
- NOS3 (PMID 20229525)

Diallyl disulfide affects the expression of protein:
- GRB2, MAP2K7, MAP3K3, MMP9, NOS2, PTGS2 (PMID 21695758)

Diallyl disulfide results in increased activity of protein:
- CASP3, CASP9 (PMID 14522920)
- CASP4 (PMID 17647244)

Diallyl disulfide results in increased cleavage of protein:
- CASP3, CASP8, CASP9 (PMID 30677442)

Diallyl disulfide results in decreased activity of protein:
- CYP1A1, CYP2A6, CYP2E1 (PMID 18339364)

Diallyl disulfide results in decreased phosphorylation of protein:
- AKT1 (PMID 38642008)
- CTNNB1 (PMID 23663050)

Diallyl disulfide affects the expression of mRNA:
- ABCC3 (PMID 22397993)

Diallyl disulfide results in decreased localization of protein:
- DIABLO (PMID 17647244)

Diallyl disulfide results in decreased degradation of protein:
- NOS3 (PMID 20229525)

Interactions in context:
- diallyl disulfide inhibits the reaction [PARK7 protein results in increased expression of ABCB1 mRNA] (PMID 38642008)
- diallyl disulfide inhibits the reaction [tobacco tar analog results in decreased expression of ADAM32 mRNA] (PMID 36758788)
- diallyl disulfide inhibits the reaction [tobacco tar analog results in increased expression of ADGRB3 mRNA] (PMID 36758788)
- diallyl disulfide inhibits the reaction [tobacco tar analog results in decreased expression of ADORA1 mRNA] (PMID 36758788)
- diallyl disulfide inhibits the reaction [tobacco tar analog results in increased expression of ADTRP mRNA] (PMID 36758788)
- PARK7 protein affects the reaction [diallyl disulfide results in decreased phosphorylation of AKT1 protein] (PMID 38642008)
- diallyl disulfide inhibits the reaction [tobacco tar analog results in decreased expression of ALPP mRNA] (PMID 36758788)
- diallyl disulfide inhibits the reaction [tobacco tar analog results in decreased expression of ANG mRNA] (PMID 36758788)
- diallyl disulfide inhibits the reaction [tobacco tar analog results in increased expression of ANGPT4 mRNA] (PMID 36758788)
- ARHGDIB protein affects the reaction [diallyl disulfide results in decreased expression of CD33 protein] (PMID 36793247)
- ARHGDIB protein affects the reaction [diallyl disulfide results in increased expression of ITGAM protein] (PMID 36793247)
- ARHGDIB protein inhibits the reaction [diallyl disulfide results in decreased expression of LIMK1 protein] (PMID 36793247)
- ARHGDIB protein inhibits the reaction [diallyl disulfide results in decreased expression of PAK1 protein] (PMID 36793247)
- ARHGDIB protein inhibits the reaction [diallyl disulfide results in decreased expression of RAC1 protein] (PMID 36793247)
- diallyl disulfide inhibits the reaction [PARK7 protein results in increased expression of BCL2 mRNA] (PMID 38642008)
- diallyl disulfide inhibits the reaction [PARK7 protein results in increased expression of BCL2 protein] (PMID 38642008)
- diallyl disulfide inhibits the reaction [tobacco tar analog results in decreased expression of BTN3A2 mRNA] (PMID 36758788)
- diallyl disulfide inhibits the reaction [tobacco tar analog results in increased expression of C7ORF57 mRNA] (PMID 36758788)
- diallyl disulfide inhibits the reaction [tobacco tar analog results in increased expression of CALCB mRNA] (PMID 36758788)
- diallyl disulfide inhibits the reaction [tobacco tar analog results in increased expression of CAMP mRNA] (PMID 36758788)
- diallyl disulfide inhibits the reaction [PARK7 protein results in decreased expression of CASP3 mRNA] (PMID 38642008)
- diallyl disulfide inhibits the reaction [PARK7 protein results in decreased expression of CASP3 protein] (PMID 38642008)
- diallyl disulfide promotes the reaction [TNFSF10 protein results in increased cleavage of CASP3 protein] (PMID 30677442)
- diallyl disulfide promotes the reaction [TNFSF10 protein results in increased cleavage of CASP8 protein] (PMID 30677442)
- diallyl disulfide promotes the reaction [TNFSF10 protein results in increased cleavage of CASP9 protein] (PMID 30677442)
- diallyl disulfide promotes the reaction [NOS3 protein binds to CAV1 protein] (PMID 20229525)
- diallyl disulfide inhibits the reaction [tobacco tar analog results in increased expression of CCDC178 mRNA] (PMID 36758788)
- diallyl disulfide inhibits the reaction [tobacco tar analog results in increased expression of CCNA1 mRNA] (PMID 36758788)
- diallyl disulfide inhibits the reaction [tobacco tar analog results in decreased expression of CD1D mRNA] (PMID 36758788)
- diallyl disulfide inhibits the reaction [PARK7 protein results in decreased expression of CDH1 protein] (PMID 38642008)
- PARK7 protein affects the reaction [diallyl disulfide results in increased expression of CDH1 protein] (PMID 38642008)
- diallyl disulfide inhibits the reaction [tobacco tar analog results in decreased expression of CERKL mRNA] (PMID 36758788)
- diallyl disulfide inhibits the reaction [tobacco tar analog results in decreased expression of CFD mRNA] (PMID 36758788)
- diallyl disulfide inhibits the reaction [tobacco tar analog results in decreased expression of CORO6 mRNA] (PMID 36758788)
- diallyl disulfide inhibits the reaction [tobacco tar analog results in decreased expression of CXCL14 mRNA] (PMID 36758788)
- diallyl disulfide inhibits the reaction [Ethanol results in increased expression of and results in increased activity of CYP2E1 protein] (PMID 19325051)
- diallyl disulfide inhibits the reaction [tobacco tar analog results in decreased expression of DCST1 mRNA] (PMID 36758788)
- diallyl disulfide inhibits the reaction [tobacco tar analog results in increased expression of DDX11L1 mRNA] (PMID 36758788)
- diallyl disulfide inhibits the reaction [tobacco tar analog results in increased expression of DLGAP1-AS2 mRNA] (PMID 36758788)
- diallyl disulfide inhibits the reaction [tobacco tar analog results in increased expression of DRAXIN mRNA] (PMID 36758788)
- diallyl disulfide inhibits the reaction [tobacco tar analog results in decreased expression of EDN1 mRNA] (PMID 36758788)
- diallyl disulfide inhibits the reaction [tobacco tar analog results in increased expression of ELFN1 mRNA] (PMID 36758788)
- diallyl disulfide inhibits the reaction [tobacco tar analog results in decreased expression of EYA1 mRNA] (PMID 36758788)
- diallyl disulfide inhibits the reaction [tobacco tar analog results in decreased expression of FGFR3 mRNA] (PMID 36758788)
- diallyl disulfide inhibits the reaction [tobacco tar analog results in decreased expression of FOXC2 mRNA] (PMID 36758788)
- diallyl disulfide inhibits the reaction [tobacco tar analog results in decreased expression of GAB3 mRNA] (PMID 36758788)
- diallyl disulfide inhibits the reaction [tobacco tar analog results in decreased expression of GAS1 mRNA] (PMID 36758788)
- diallyl disulfide inhibits the reaction [tobacco tar analog results in decreased expression of GBP1 mRNA] (PMID 36758788)
- TP53 protein affects the reaction [diallyl disulfide results in increased expression of GDF15 protein] (PMID 11925476)
- diallyl disulfide inhibits the reaction [tobacco tar analog results in increased expression of GFI1 mRNA] (PMID 36758788)
- diallyl disulfide inhibits the reaction [tobacco tar analog results in decreased expression of GJA5 mRNA] (PMID 36758788)
- diallyl disulfide inhibits the reaction [tobacco tar analog results in increased expression of GOLT1A mRNA] (PMID 36758788)
- diallyl disulfide inhibits the reaction [tobacco tar analog results in increased expression of HBEGF mRNA] (PMID 36758788)
- diallyl disulfide inhibits the reaction [tobacco tar analog results in increased expression of HOXB9 mRNA] (PMID 36758788)
- diallyl disulfide inhibits the reaction [tobacco tar analog results in increased expression of IFFO1 mRNA] (PMID 36758788)
- diallyl disulfide inhibits the reaction [tobacco tar analog results in decreased expression of IGFL1 mRNA] (PMID 36758788)
- diallyl disulfide inhibits the reaction [tobacco tar analog results in increased expression of IL11 mRNA] (PMID 36758788)
- diallyl disulfide inhibits the reaction [tobacco tar analog results in increased expression of IL1RL1 mRNA] (PMID 36758788)
- diallyl disulfide inhibits the reaction [tobacco tar analog results in decreased expression of IL1RN mRNA] (PMID 36758788)
- diallyl disulfide inhibits the reaction [tobacco tar analog results in increased expression of INSYN2A mRNA] (PMID 36758788)
- diallyl disulfide inhibits the reaction [tobacco tar analog results in increased expression of JPH3 mRNA] (PMID 36758788)
- diallyl disulfide inhibits the reaction [tobacco tar analog results in decreased expression of KCNJ2 mRNA] (PMID 36758788)
- diallyl disulfide inhibits the reaction [tobacco tar analog results in increased expression of KLHL10 mRNA] (PMID 36758788)
- diallyl disulfide inhibits the reaction [tobacco tar analog results in decreased expression of KLK10 mRNA] (PMID 36758788)
- diallyl disulfide inhibits the reaction [tobacco tar analog results in decreased expression of KMO mRNA] (PMID 36758788)
- diallyl disulfide inhibits the reaction [tobacco tar analog results in increased expression of LCE1C mRNA] (PMID 36758788)
- diallyl disulfide inhibits the reaction [tobacco tar analog results in increased expression of LCE1D mRNA] (PMID 36758788)
- diallyl disulfide inhibits the reaction [tobacco tar analog results in increased expression of LCE1E mRNA] (PMID 36758788)
- diallyl disulfide inhibits the reaction [tobacco tar analog results in increased expression of LEF1 mRNA] (PMID 36758788)
- diallyl disulfide inhibits the reaction [tobacco tar analog results in decreased expression of LINC00665 mRNA] (PMID 36758788)
- diallyl disulfide inhibits the reaction [tobacco tar analog results in decreased expression of LINC01224 mRNA] (PMID 36758788)
- diallyl disulfide inhibits the reaction [tobacco tar analog results in increased expression of LINC01239 mRNA] (PMID 36758788)
- diallyl disulfide inhibits the reaction [tobacco tar analog results in increased expression of LINC01589 mRNA] (PMID 36758788)
- diallyl disulfide inhibits the reaction [tobacco tar analog results in increased expression of MALRD1 mRNA] (PMID 36758788)
- diallyl disulfide inhibits the reaction [tobacco tar analog results in decreased expression of MAMLD1 mRNA] (PMID 36758788)
- diallyl disulfide results in increased phosphorylation of and results in increased activity of MAPK8 protein (PMID 17647244)
- diallyl disulfide results in decreased expression of and results in decreased activity of MMP2 protein (PMID 20600798)
- diallyl disulfide inhibits the reaction [PARK7 protein results in decreased expression of MMP9 protein] (PMID 38642008)
- diallyl disulfide results in decreased expression of and results in decreased activity of MMP9 protein (PMID 20600798)
- PARK7 protein affects the reaction [diallyl disulfide results in decreased expression of MMP9 protein] (PMID 38642008)
- diallyl disulfide inhibits the reaction [tobacco tar analog results in increased expression of NEURL1 mRNA] (PMID 36758788)
- diallyl disulfide inhibits the reaction [tobacco tar analog results in increased expression of NLRP10 mRNA] (PMID 36758788)
- Wortmannin inhibits the reaction [diallyl disulfide results in increased phosphorylation of NOS3 protein] (PMID 20229525)
- diallyl disulfide inhibits the reaction [tobacco tar analog results in decreased expression of NREP mRNA] (PMID 36758788)
- diallyl disulfide inhibits the reaction [tobacco tar analog results in increased expression of OSCAR mRNA] (PMID 36758788)
- diallyl disulfide inhibits the reaction [tobacco tar analog results in increased expression of PAPPA2 mRNA] (PMID 36758788)
- diallyl disulfide inhibits the reaction [PARK7 protein results in increased expression of SNAI1 protein] (PMID 38642008)
- diallyl disulfide inhibits the reaction [PARK7 protein results in increased expression of TIMP3 protein] (PMID 38642008)
- diallyl disulfide inhibits the reaction [PARK7 protein results in increased expression of VIM protein] (PMID 38642008)
- diallyl disulfide inhibits the reaction [PARK7 protein results in increased expression of XIAP mRNA] (PMID 38642008)
- diallyl disulfide inhibits the reaction [PARK7 protein results in increased expression of XIAP protein] (PMID 38642008)
- PARK7 protein affects the reaction [diallyl disulfide results in decreased expression of SNAI1 protein] (PMID 38642008)
- PARK7 protein affects the reaction [diallyl disulfide results in decreased expression of VIM protein] (PMID 38642008)
- PARK7 protein affects the reaction [diallyl disulfide results in increased expression of PTEN protein] (PMID 38642008)
- benzyloxycarbonyl-valyl-alanyl-aspartic acid analog inhibits the reaction [diallyl disulfide promotes the reaction [TNFSF10 protein results in increased cleavage of PARP1 protein]] (PMID 30677442)
- diallyl disulfide promotes the reaction [TNFSF10 protein results in increased cleavage of PARP1 protein] (PMID 30677442)
- diallyl disulfide inhibits the reaction [tobacco tar analog results in decreased expression of PEG10 mRNA] (PMID 36758788)
- diallyl disulfide inhibits the reaction [tobacco tar analog results in increased expression of PGM5 mRNA] (PMID 36758788)
- diallyl disulfide inhibits the reaction [tobacco tar analog results in decreased expression of PILRA mRNA] (PMID 36758788)
- diallyl disulfide inhibits the reaction [tobacco tar analog results in decreased expression of PMP22 mRNA] (PMID 36758788)
- diallyl disulfide inhibits the reaction [tobacco tar analog results in decreased expression of PPAP2B mRNA] (PMID 36758788)
- diallyl disulfide inhibits the reaction [tobacco tar analog results in increased expression of PTGS2 mRNA] (PMID 36758788)
- diallyl disulfide inhibits the reaction [tobacco tar analog results in increased expression of PYY mRNA] (PMID 36758788)
- diallyl disulfide inhibits the reaction [tobacco tar analog results in decreased expression of RAB3A mRNA] (PMID 36758788)
- diallyl disulfide inhibits the reaction [tobacco tar analog results in decreased expression of RCN3 mRNA] (PMID 36758788)
- diallyl disulfide inhibits the reaction [tobacco tar analog results in increased expression of RGN mRNA] (PMID 36758788)
- diallyl disulfide inhibits the reaction [tobacco tar analog results in decreased expression of RHOV mRNA] (PMID 36758788)
- diallyl disulfide inhibits the reaction [tobacco tar analog results in decreased expression of RIMBP3 mRNA] (PMID 36758788)
- diallyl disulfide inhibits the reaction [tobacco tar analog results in decreased expression of RRH mRNA] (PMID 36758788)
- diallyl disulfide inhibits the reaction [tobacco tar analog results in decreased expression of S1PR5 mRNA] (PMID 36758788)
- diallyl disulfide inhibits the reaction [tobacco tar analog results in decreased expression of SH2D3C mRNA] (PMID 36758788)
- diallyl disulfide inhibits the reaction [tobacco tar analog results in decreased expression of SLC1A1 mRNA] (PMID 36758788)
- diallyl disulfide inhibits the reaction [tobacco tar analog results in increased expression of SPRED3 mRNA] (PMID 36758788)
- diallyl disulfide inhibits the reaction [tobacco tar analog results in increased expression of SPTSSB mRNA] (PMID 36758788)
- diallyl disulfide inhibits the reaction [tobacco tar analog results in decreased expression of STEAP4 mRNA] (PMID 36758788)
- diallyl disulfide inhibits the reaction [tobacco tar analog results in increased expression of SYT1 mRNA] (PMID 36758788)
- diallyl disulfide inhibits the reaction [tobacco tar analog results in increased expression of TBX2 mRNA] (PMID 36758788)
- diallyl disulfide inhibits the reaction [tobacco tar analog results in decreased expression of THY1 mRNA] (PMID 36758788)
- diallyl disulfide inhibits the reaction [tobacco tar analog results in increased expression of TMEM200A mRNA] (PMID 36758788)
- diallyl disulfide inhibits the reaction [tobacco tar analog results in increased expression of TMEM217 mRNA] (PMID 36758788)
- diallyl disulfide inhibits the reaction [tobacco tar analog results in increased expression of TMEM45B mRNA] (PMID 36758788)
- diallyl disulfide inhibits the reaction [tobacco tar analog results in increased expression of TMEM88 mRNA] (PMID 36758788)
- diallyl disulfide inhibits the reaction [tobacco tar analog results in increased expression of TMPRSS15 mRNA] (PMID 36758788)
- Acetylcysteine inhibits the reaction [diallyl disulfide results in increased expression of TP53 protein] (PMID 19202565)
- Glutathione inhibits the reaction [diallyl disulfide results in increased expression of TP53 protein] (PMID 19202565)
- diallyl disulfide inhibits the reaction [tobacco tar analog results in increased expression of TREM1 mRNA] (PMID 36758788)
- diallyl disulfide inhibits the reaction [tobacco tar analog results in increased expression of TRIM15 mRNA] (PMID 36758788)
- diallyl disulfide inhibits the reaction [tobacco tar analog results in decreased expression of TUBB4A mRNA] (PMID 36758788)
- diallyl disulfide inhibits the reaction [tobacco tar analog results in increased expression of UNC79 mRNA] (PMID 36758788)
- diallyl disulfide inhibits the reaction [tobacco tar analog results in increased expression of UPP1 mRNA] (PMID 36758788)
- diallyl disulfide inhibits the reaction [tobacco tar analog results in decreased expression of VASH2 mRNA] (PMID 36758788)
- diallyl disulfide inhibits the reaction [tobacco tar analog results in decreased expression of VWA5A mRNA] (PMID 36758788)
- diallyl disulfide inhibits the reaction [tobacco tar analog results in decreased expression of ZNF667 mRNA] (PMID 36758788)

Effects on cell and tissue processes:
- Acetylcysteine inhibits the reaction [diallyl disulfide results in increased apoptotic process], in Intestine, Large, Cell Line, Tumor (PMID 19202565)
- benzyloxycarbonyl-valyl-alanyl-aspartic acid analog inhibits the reaction [[diallyl disulfide co-treated with TNFSF10 protein] results in increased apoptotic process], in Colon, Cell Line, Tumor (PMID 30677442)
- [diallyl disulfide co-treated with TNFSF10 protein] results in increased apoptotic process, in Colon, Cell Line, Tumor (PMID 30677442)
- diallyl disulfide inhibits the reaction [dibutylnitrosamine results in increased apoptotic process], in HL-60 Cells (PMID 19301245)
- diallyl disulfide inhibits the reaction [dibutylnitrosamine results in increased apoptotic process], in Hep G2 Cells (PMID 19301245)
- diallyl disulfide inhibits the reaction [N-nitrosopiperidine results in increased apoptotic process], in HL-60 Cells (PMID 19301245)
- diallyl disulfide inhibits the reaction [N-nitrosopiperidine results in increased apoptotic process], in Hep G2 Cells (PMID 19301245)
- diallyl disulfide inhibits the reaction [PARK7 protein results in decreased apoptotic process], in Stomach, Cell Line, Tumor (PMID 38642008)
- diallyl disulfide results in increased apoptotic process, in Intestine, Large, Cell Line, Tumor (PMID 19202565)
- diallyl disulfide results in increased apoptotic process, in Stomach, Cell Line, Tumor (PMID 38642008)
- Glutathione inhibits the reaction [diallyl disulfide results in increased apoptotic process], in Intestine, Large, Cell Line, Tumor (PMID 19202565)
- Oligomycins inhibits the reaction [diallyl disulfide results in increased apoptotic process], in Intestine, Large, Cell Line, Tumor (PMID 19202565)
- ARHGDIB protein inhibits the reaction [diallyl disulfide results in decreased cell chemotaxis], in HL-60 Cells (PMID 36793247)
- diallyl disulfide inhibits the reaction [PARK7 protein results in increased cell chemotaxis], in Stomach, Cell Line, Tumor (PMID 38642008)
- diallyl disulfide results in decreased cell chemotaxis, in HL-60 Cells (PMID 36793247)
- diallyl disulfide results in decreased cell chemotaxis, in Stomach, Cell Line, Tumor (PMID 38642008)
- PARK7 protein affects the reaction [diallyl disulfide results in decreased cell chemotaxis], in Stomach, Cell Line, Tumor (PMID 38642008)
- Acetylcysteine inhibits the reaction [diallyl disulfide results in decreased cell cycle], in Intestine, Large, Cell Line, Tumor (PMID 19202565)
- diallyl disulfide results in decreased cell cycle, in Intestine, Large, Cell Line, Tumor (PMID 19202565)
- Glutathione inhibits the reaction [diallyl disulfide results in decreased cell cycle], in Intestine, Large, Cell Line, Tumor (PMID 19202565)
- BCL2 protein inhibits the reaction [diallyl disulfide promotes the reaction [TNFSF10 protein results in increased cell death]], in Colon, Cell Line, Tumor (PMID 30677442)
- diallyl disulfide promotes the reaction [TNFSF10 protein results in increased cell death], in Colon, Cell Line, Tumor (PMID 30677442)
- diallyl disulfide promotes the reaction [TNFSF10 protein results in increased cell death], in HT29 Cells (PMID 30677442)
- diallyl disulfide promotes the reaction [TNFSF10 protein results in increased cell death], in HCT116 Cells (PMID 30677442)
- ARHGDIB protein affects the reaction [diallyl disulfide results in increased cell differentiation], in HL-60 Cells (PMID 36793247)
- diallyl disulfide results in increased cell differentiation, in HL-60 Cells (PMID 36793247)
- diallyl disulfide results in decreased cell growth, in Stomach, Cell Line, Tumor (PMID 38642008)
- PARK7 protein inhibits the reaction [diallyl disulfide results in decreased cell growth], in Stomach, Cell Line, Tumor (PMID 38642008)
- ARHGDIB protein inhibits the reaction [diallyl disulfide results in decreased cell migration], in HL-60 Cells (PMID 36793247)
- diallyl disulfide results in decreased cell migration, in HL-60 Cells (PMID 36793247)
- diallyl disulfide results in decreased cell population proliferation, in Intestine, Large, Cell Line, Tumor (PMID 19202565)
- diallyl disulfide results in decreased cell population proliferation, in Colon, Cell Line, Tumor (PMID 21695758)
- diallyl disulfide results in decreased cell population proliferation, in Stomach, Cell Line, Tumor (PMID 38642008)
- PARK7 protein affects the reaction [diallyl disulfide results in decreased cell population proliferation], in Stomach, Cell Line, Tumor (PMID 38642008)
- ARHGDIB protein inhibits the reaction [diallyl disulfide results in decreased cellular metabolic process], in HL-60 Cells (PMID 36793247)
- diallyl disulfide results in decreased cellular metabolic process, in HL-60 Cells (PMID 36793247)
- [diallyl disulfide co-treated with TNFSF10 protein] results in increased cellular response to DNA damage stimulus, in Colon, Cell Line, Tumor (PMID 30677442)
- [diallyl disulfide co-treated with TNFSF10 protein] results in increased cysteine-type endopeptidase activity involved in apoptotic process, in Colon, Cell Line, Tumor (PMID 30677442)
- diallyl disulfide affects MAP kinase activity, in Colon, Cell Line, Tumor (PMID 21695758)
- ARHGDIB protein inhibits the reaction [[diallyl disulfide affects mitotic cell cycle process] which results in decreased mitotic S phase], in HL-60 Cells (PMID 36793247)
- ARHGDIB protein inhibits the reaction [[diallyl disulfide affects mitotic cell cycle process] which results in increased mitotic G1 phase], in HL-60 Cells (PMID 36793247)
- diallyl disulfide affects mitotic cell cycle process, in HL-60 Cells (PMID 36793247)
- [diallyl disulfide affects mitotic cell cycle process] which results in decreased mitotic S phase, in HL-60 Cells (PMID 36793247)
- [diallyl disulfide affects mitotic cell cycle process] which results in increased mitotic G1 phase, in HL-60 Cells (PMID 36793247)
- [diallyl disulfide co-treated with Oxygen deficiency] results in increased negative regulation of cell population proliferation, in Mammary Glands, Human, Cell Line, Tumor (PMID 28574600)
- [diallyl disulfide co-treated with TNFSF10 protein] results in increased negative regulation of mitotic cell cycle, in Colon, Cell Line, Tumor (PMID 30677442)
- diallyl disulfide results in increased negative regulation of NAD(P)H oxidase activity, in Mammary Glands, Human, Cell Line, Tumor (PMID 30396169)
- [diallyl disulfide results in increased negative regulation of NAD(P)H oxidase activity] which results in decreased thioredoxin-disulfide reductase activity, in Mammary Glands, Human, Cell Line, Tumor (PMID 30396169)
- diallyl disulfide results in decreased positive regulation of cell population proliferation, in Mammary Glands, Human, Cell Line, Tumor (PMID 25927362)
- diallyl disulfide promotes the reaction [dibutylnitrosamine results in increased reactive oxygen species biosynthetic process], in HL-60 Cells (PMID 19301245)
- diallyl disulfide promotes the reaction [N-nitrosopiperidine results in increased reactive oxygen species biosynthetic process], in HL-60 Cells (PMID 19301245)
- diallyl disulfide promotes the reaction [N-nitrosopiperidine results in increased reactive oxygen species biosynthetic process], in Hep G2 Cells (PMID 19301245)
- 2-(2-amino-3-methoxyphenyl)-4H-1-benzopyran-4-one inhibits the reaction [diallyl disulfide results in increased vasculogenesis], in Endothelial Cells, Stem Cells (PMID 23663050)
- 3-(4-methylphenylsulfonyl)-2-propenenitrile inhibits the reaction [diallyl disulfide results in increased vasculogenesis], in Endothelial Cells, Stem Cells (PMID 23663050)
- diallyl disulfide results in increased vasculogenesis, in Endothelial Cells, Stem Cells (PMID 23663050)
- Wortmannin inhibits the reaction [diallyl disulfide results in increased vasculogenesis], in Endothelial Cells, Stem Cells (PMID 23663050)
- diallyl disulfide inhibits the reaction [PARK7 protein results in increased wound healing, spreading of cells], in Stomach, Cell Line, Tumor (PMID 38642008)
- diallyl disulfide results in decreased wound healing, spreading of cells, in Stomach, Cell Line, Tumor (PMID 38642008)
- PARK7 protein affects the reaction [diallyl disulfide results in decreased wound healing, spreading of cells], in Stomach, Cell Line, Tumor (PMID 38642008)
